Relations of Homo sapiens FUT2 in KEGG, through Pathway Commons
These relations were computed from reaction records, so a cited paper may support only one of the underlying steps.

FUT2 catalyses a step that follows the step catalysed by POFUT1.
FUT2 catalyses a step that precedes the step catalysed by POFUT1.